# (Gal)1 (LRha)1 (Man)1 (PP-Und)1
KEGG glycan G13158

## Properties
  Mass: 470.4 (PP-Und)
  Composition: (Gal)1 (LRha)1 (Man)1 (PP-Und)1
